Organism: Mus musculus

Ligands in cell-cell communication lists:
Gip (Gastric inhibitory polypeptide): listed by Baccin 2020, CellTalkDB, LIANA mouse consensus, OmniPath ligrecextra, Skelly 2018; secreted ligand; curators' verdict: not expressed; PMID 15655705
Ccl22 (C-C motif chemokine 22): listed by CellTalkDB, Ding 2016, LIANA mouse consensus, Yuzwa 2016; PMID 24218476
Cxcl10 (C-X-C motif chemokine 10): listed by CellTalkDB, Ding 2016, LIANA mouse consensus, Yuzwa 2016; PMID 24218476
Cxcl12 (Stromal cell-derived factor 1): listed by CellTalkDB, Ding 2016, LIANA mouse consensus, Yuzwa 2016; PMID 30759373
Ada (Adenosine deaminase): listed by CellTalkDB, ConnectomeDB2025, LIANA mouse consensus; inferred from the human pair; PMID 15213224
Adcyap1 (Pituitary adenylate cyclase-activating polypeptide): listed by CellTalkDB, LIANA mouse consensus, OmniPath ligrecextra; PMID 29451201, 21314817
Ccl11 (Eotaxin): listed by Ding 2016, LIANA mouse consensus, Yuzwa 2016
Cxcl9 (C-X-C motif chemokine 9): listed by CellTalkDB, Ding 2016, Yuzwa 2016; PMID 24218476
Ccl5 (C-C motif chemokine 5): listed by ConnectomeDB2025, LIANA mouse consensus; inferred from the human pair; PMID 9516414
Cxcl11 (C-X-C motif chemokine 11): listed by Ding 2016, Yuzwa 2016
Cxcl2 (C-X-C motif chemokine 2): listed by Ding 2016, Yuzwa 2016
Fn1 (Fibronectin): listed by ConnectomeDB2025, LIANA mouse consensus; inferred from the human pair; PMID 12716896
Npy (Pro-neuropeptide Y): listed by CellTalkDB, LIANA mouse consensus; PMID 30759373
Pyy (Peptide YY): listed by CellTalkDB, LIANA mouse consensus; PMID 30759373
Vip (VIP peptides): listed by CellTalkDB, LIANA mouse consensus; PMID 26919392
Ctdsp1 (Carboxy-terminal domain RNA polymerase II polypeptide A small phosphatase 1): listed by Cain 2020
Cxcl1 (Growth-regulated alpha protein): listed by LIANA mouse consensus
Gcg (Pro-glucagon): listed by CellTalkDB; PMID 16517403
Ghrh (Somatoliberin): listed by LIANA mouse consensus
Pam (Peptidyl-glycine alpha-amidating monooxygenase): listed by LIANA mouse consensus
Tac1 (Protachykinin-1): listed by LIANA mouse consensus

Receptor: Dpp4
Protein name: Dipeptidyl peptidase 4